Causal activity model. Organism: Saccharomyces cerevisiae S288C.

1. 5'-3' RNA exonuclease activity, enabled by XRN1 [direct assay, mutant phenotype: PMID 1979303, PMID 3545079]
   part of: regulation of telomere maintenance [PMID 28160602]

2. 3'-5'-RNA exonuclease activity, enabled by RRP6 [direct assay: PMID 10611239]
   part of: regulation of telomere maintenance [PMID 28160602]

Gene products: RRP6, XRN1

Model: Xrn1p and Rrp6p regulate telomere maintenance